Left side:
- pyridinium-3-carboxylate-5-thiocarboxylate mononucleotide [pyridinium-3-carboxylate-5-thiocarboxylate mononucleotide(3−)]: CHEBI:138330; formula C12H11NO10PS, charge -3; SMILES O=C([O-])c1cc(C(=O)[S-])c[n+]([C@@H]2O[C@H](COP(=O)([O-])[O-])[C@@H](O)[C@H]2O)c1
- ATP [ATP(4−)]: CHEBI:30616; formula C10H12N5O13P3, charge -4; SMILES Nc1ncnc2c1ncn2[C@@H]1O[C@H](COP(=O)([O-])OP(=O)([O-])OP(=O)([O-])[O-])[C@@H](O)[C@H]1O
- H(+) [hydron]: CHEBI:15378; formula H, charge 1; SMILES [H+]
Right side:
- 1-(5-O-phospho-beta-D-ribofuranosyl)-5-(sulfanylcarbonyl)pyridinium-3-carbonyl adenylate [1-(5-O-phosphono-β-D-ribofuranosyl)-5-(sulfanylcarbonyl)pyridinium-3-carbonyl adenylate(3−)]: CHEBI:137358; formula C22H23N6O16P2S, charge -3; SMILES Nc1ncnc2c1ncn2[C@@H]1O[C@H](COP(=O)([O-])OC(=O)c2cc(C(=O)[S-])c[n+]([C@@H]3O[C@H](COP(=O)([O-])[O-])[C@@H](O)[C@H]3O)c2)[C@@H](O)[C@H]1O
- diphosphate [diphosphate(3−)]: CHEBI:33019; formula HO7P2, charge -3; SMILES O=P([O-])([O-])OP(=O)([O-])O
Reaction SMILES (left to right): O=C([O-])C1=C[N+]([C@@H]2O[C@H](COP(=O)([O-])[O-])[C@@H](O)[C@H]2O)=CC(C(=O)[S-])=C1.NC1=NC=NC2=C1N=CN2[C@@H]1O[C@H](COP(=O)([O-])OP(=O)([O-])OP(=O)([O-])[O-])[C@@H](O)[C@H]1O.[H+]>>NC1=NC=NC2=C1/N=C\N2[C@@H]1O[C@H](COP(=O)([O-])OC(=O)C2=CC(C(=O)[S-])=C[N+]([C@@H]3O[C@H](COP(=O)([O-])[O-])[C@@H](O)[C@H]3O)=C2)[C@@H](O)[C@H]1O.O=P([O-])([O-])OP(=O)([O-])O
Status: approved, chemically balanced.

Literature: PMID:27114550

These participants make up RHEA:54772: pyridinium-3-carboxylate-5-thiocarboxylate mononucleotide + ATP + H(+) = 1-(5-O-phospho-beta-D-ribofuranosyl)-5-(sulfanylcarbonyl)pyridinium-3-carbonyl adenylate + diphosphate
Cross-references: MetaCyc RXN-19047
Comment: RHEA:54772 part of RHEA:54892
